Organism: Homo sapiens

Regulation collected from pathway and interaction resources:
1. IL1B (Interleukin-1 beta) inhibits [this gene product] [InnateDB, Wang; PMID 9099704]
2. Signalling regulators without a cited paper, each activates [this gene product]: BMP1, BMP2, BMP4, BMP6, BMP7, FGFR2, GDF5, GH1, IGFBP5, IL13, IL6, MAPK3, SOST [Wang]
3. Signalling regulators without a cited paper, each inhibits [this gene product]: LTK, TGFB1, TGFBI, TNF [Wang]
4. Small molecules without a cited paper, each acts on [this gene product]: 5755 [CancerDrugsDB]
5. Binding partners, no direction known: ALPG [HINT, HPRD; PMID 12372831, 33961781]; KRTAP5-9 [HuRI, InnateDB, IntAct; PMID 25416956, 32296183]; PIGK [HINT, HPRD, SPIKE; PMID 11278620, 12616539, 16189514]

Intercellular roles and location: cell surface, plasma membrane, plasma membrane peripheral, transmembrane

Target: ALPP
Identifier: P05187
Protein name: Alkaline phosphatase, placental type